MIR378A (microRNA 378)
Signalling relations curated in SPIKE. Organism: Homo sapiens.

Downstream: MIR378A inhibits (-) TUSC2 by mrna stability [Lee 2007, PMID 18077375]
Downstream: MIR378A inhibits (-) SUFU [Lee 2007, PMID 18077375]